uncharacterized protein
KEGG ortholog K09909

## Functional classification
* KEGG Orthology (KO) > Not Included in Pathway or Brite > Poorly characterized > Function unknown

## Genes in model organisms
* Escherichia coli K-12 MG1655: yccT

## Cross-references
* COG: COG3110
